S-adenosyl-L-methionine biosynthesis in Dechloromonas aromatica (strain RCB)

Class: Amino-acid biosynthesis

Sub-pathway: S-adenosyl-L-methionine from L-methionine
Step 1 of 1: S-adenosylmethionine synthase, gene metK (Daro_0188), UniProt Q47JN4, EC 2.5.1.6
  L-methionine + ATP + H2O = S-adenosyl-L-methionine + phosphate + diphosphate [RHEA:21080]
  Cofactors: Mg(2+), K(+)
  Location: Cytoplasm
  Function: Catalyzes the formation of S-adenosylmethionine (AdoMet) from methionine and ATP. The overall synthetic reaction is composed of two sequential steps, AdoMet formation and the subsequent tripolyphosphate hydrolysis which occurs prior to release of AdoMet from the enzyme.
  Evidence for the pathway: by sequence model
